Left side:
- (S)-(2E,6E,10E)-epoxygeranylgeranyl-triacetate lactone [(S)-2-trans,6-trans,10-trans-epoxygeranylgeranyl-triacetate lactone]: CHEBI:231738; formula C26H38O4, charge 0; SMILES C/C(=C\CC/C(C)=C/Cc1c(O)cc(C)oc1=O)CC/C=C(\C)CC[C@@H]1OC1(C)C
Right side:
- sartorypyrone D: CHEBI:201384; formula C26H38O4, charge 0; SMILES C=C1CC[C@H](O)C(C)(C)[C@@H]1CC/C(C)=C/CC/C(C)=C/Cc1c(O)cc(C)oc1=O
Reaction SMILES (left to right): CC1=CC(O)=C(C/C=C(\C)CC/C=C(\C)CC/C=C(\C)CC[C@@H]2OC2(C)C)C(=O)O1>>[H][C@@]1(CC/C(C)=C/CC/C(C)=C/CC2=C(O)C=C(C)OC2=O)C(=C)CC[C@H](O)C1(C)C
Status: approved, chemically balanced.

Enzymes curated in Swiss-Prot (1 proteins, 1 organisms):
- Aspergillus fumigatus (strain ATCC MYA-4609 / CBS 101355 / FGSC A1100 / Af293) (Neosartorya fumigata): spyD, Terpene cyclase spyD (Q4WBI3; physiological direction left-to-right; experimental; PMID:37860661)

Literature: PMID:37860661

These participants make up RHEA:80875: (S)-(2E,6E,10E)-epoxygeranylgeranyl-triacetate lactone = sartorypyrone D
